Pathway: LPS lipid A biosynthesis
Organism: Syntrophotalea carbinolica (strain DSM 2380 / NBRC 103641 / GraBd1) (Pelobacter carbinolicus)

Class: Bacterial outer membrane biogenesis

Member: Bifunctional protein GlmU, gene glmU (Pcar_2934), UniProt Q3A0D8, EC 2.7.7.23, 2.3.1.157
  alpha-D-glucosamine 1-phosphate + acetyl-CoA = N-acetyl-alpha-D-glucosamine 1-phosphate + CoA + H(+) [RHEA:13725]
  N-acetyl-alpha-D-glucosamine 1-phosphate + UTP + H(+) = UDP-N-acetyl-alpha-D-glucosamine + diphosphate [RHEA:13509]
  Cofactors: Mg(2+)
  Location: Cytoplasm
  Evidence for the pathway: by sequence model
Member: Lipid-A-disaccharide synthase, gene lpxB (Pcar_1258), UniProt Q3A550, EC 2.4.1.182
  a lipid X + a UDP-2-N,3-O-bis[(3R)-3-hydroxyacyl]-alpha-D-glucosamine = a lipid A disaccharide + UDP + H(+) [RHEA:67828]
  Evidence for the pathway: by sequence model
Member: UDP-3-O-acylglucosamine N-acyltransferase, gene lpxD (Pcar_1253), UniProt Q3A555, EC 2.3.1.191
  a UDP-3-O-[(3R)-3-hydroxyacyl]-alpha-D-glucosamine + a (3R)-hydroxyacyl-[ACP] = a UDP-2-N,3-O-bis[(3R)-3-hydroxyacyl]-alpha-D-glucosamine + holo-[ACP] + H(+) [RHEA:53836]
  Evidence for the pathway: by sequence model
